A lipid-related gene of Macaca mulatta (LIPID MAPS Proteome Database).

This is SCARF1, scavenger receptor class F, member 1 (Macaca mulatta).